Organism: Homo sapiens
Source: OmniPath curated transcription factor targets

Targets, with the resources that list them (1):
- DDX25 (DEAD-box helicase 25): KEGG

Transcription factor: RCN1 (reticulocalbin 1)
